Protein and metabolite changes of the central carbon metabolic pathway in S
Deciphering the Metabolic Pathway Difference Between Saccharopolyspora pogona and Saccharopolyspora spinosa by Comparative Proteomics and Metabonomics. Jie Rang, et al. Front Microbiol. 2020;11:396. PMC7093602, F5

Protein and metabolite changes of the central carbon metabolic pathway in S. pogona and S. spinosa. The protein changes are from iTraq-labeled identification results. The proteins indicated in triangle pattern (red or blue) represent significant differences in S. pogona. The metabolite changes are from metabolomic analysis results. The metabolites indicated in arrow (red or blue) represent significant differences in S. pogona. TCA cycle, citrate cycle; PTS system, phosphotransferase system; P, phosphate; PRPP, 5-phospho-alpha-D-ribose 1-diphosphate.

Text mining of the figure suggests these Homo sapiens genes: GALE, DERA, MAP4K3, RPE, MBTPS1, MAN2C1, RPIA, TAAR1, RBKS, FBXO3, NF2, VIL1, PTS
